Ortholog: importin subunit alpha-4/3
KEGG ortholog K23583
Symbol: KPNA3_4

[Pathways]
  Nucleocytoplasmic transport (map03013)
  Salmonella infection (map05132)
  Chemical carcinogenesis - receptor activation (map05207)

[Diseases]
  Hereditary spastic paraplegia (H00266)

[Genes in model organisms]
  Homo sapiens (human): KPNA3, KPNA4
  Mus musculus (house mouse): Kpna3, Kpna4
  Drosophila melanogaster (fruit fly): alphaKap4, Kap-alpha3
  Caenorhabditis elegans (nematode): ima-3
  Rattus norvegicus (rat): Kpna3, Kpna4
  Danio rerio (zebrafish): kpna4, kpna3

[Cross-references]
  TC: 1.I.1.1

[References]
  Kohler M et al. Cloning of two novel human importin-alpha subunits and analysis of the expression pattern of the importin-alpha protein family. FEBS Lett 417:104-8 (1997) PMID:9395085
